# RB1(hypophosphorylated)-E2F4 complex

Organism: Homo sapiens
Source: CORUM
Purification: anti bait coimmunoprecipitation
Reference: PMID 9380698

Hypo-phosphorylated Rb interacts with E2F4 in the early G1 phase of the cell cyclus. Inactivation of Rb by hyper-phosphorylation in late G1 phase causes release of E2F, allowing transcription of genes important for DNA synthesis.

Subunits (2):
- E2F4 (E2F transcription factor 4): Transcription factor E2F4
- RB1 (RB transcriptional corepressor 1): Retinoblastoma-associated protein

Functions: G1/S transition of mitotic cell cycle; negative regulation of DNA-templated transcription
